Antiviral enzyme viperin inhibits cholesterol biosynthesis
The antiviral enzyme viperin inhibits cholesterol biosynthesis. Timothy J. Grunkemeyer, et al. J Biol Chem. 2021 Jul;297(1):100824. PMC8254119, F3

Enzymes from the cholesterol biosynthetic pathway identified in the interactome of viperin. An overview of the pathway is presented with enzymes identified as interacting with viperin highlighted in red, with enrichment factors given in parentheses. viperin, Virus Inhibitory Protein, Endoplasmic Reticulum-associated, Interferon iNducible.
